AFDX 384
Rattus norvegicus, Comparative Toxicogenomics Database, MeSH C065959

AFDX 384 results in increased activity of protein:
- Ache (PMID 12111444)

AFDX 384 binds to protein:
- Chrm2 (PMID 14751452)

Interactions in context:
- AFDX 384 affects the reaction [Donepezil affects the activity of ACHE protein] (PMID 12111444)
- AFDX 384 affects the reaction [Rivastigmine affects the activity of ACHE protein] (PMID 12111444)
- AFDX 384 binds to and results in decreased activity of CHRM2 protein (PMID 29128314)
- DEET promotes the reaction [AFDX 384 binds to CHRM2 protein] (PMID 11248143)
- Permethrin promotes the reaction [AFDX 384 binds to CHRM2 protein] (PMID 11248143)
- [Pyridostigmine Bromide co-treated with Permethrin co-treated with DEET] promotes the reaction [AFDX 384 binds to CHRM2 protein] (PMID 14751452)
- [Pyridostigmine Bromide co-treated with Permethrin] promotes the reaction [AFDX 384 binds to CHRM2 protein] (PMID 14751452)
- Pyridostigmine Bromide promotes the reaction [AFDX 384 binds to CHRM2 protein] (PMID 11248143, 14751452)
- Sarin inhibits the reaction [AFDX 384 binds to CHRM2 protein] (PMID 29128314)
